# glucose-induced degradation protein 4
KEGG ortholog K23335
Symbol: GID4

Genes in model organisms
Homo sapiens (human): GID4
Mus musculus (house mouse): Gid4
Saccharomyces cerevisiae (budding yeast): VID24, GID10
Arabidopsis thaliana (thale cress): AT2G37680
Rattus norvegicus (rat): Gid4
Schizosaccharomyces pombe (fission yeast): gid4
Oryza sativa japonica (Japanese rice): 4325466, 4333716
